Pimeloyl-CoA biosynthesis in Staphylococcus aureus (strain USA300)

Class: Metabolic intermediate metabolism

Sub-pathway: pimeloyl-CoA from pimelate
Step 1 of 1: 6-carboxyhexanoate--CoA ligase, gene bioW (SAUSA300_2369), UniProt Q2FE74, EC 6.2.1.14
  heptanedioate + ATP + CoA = 6-carboxyhexanoyl-CoA + AMP + diphosphate [RHEA:14781]
  Cofactors: Mg(2+)
  Function: Catalyzes the transformation of pimelate into pimeloyl-CoA with concomitant hydrolysis of ATP to AMP.
  Evidence for the pathway: by sequence model
